A biosynthetic gene cluster
Organism: Streptomyces lincolnensis (NCBI taxon 1915)
Biosynthetic class: NRPS, Type I
Locus: CP016438.1, positions 880171-911036
Annotation: completeness unknown, quality questionable.

Genes, in cluster order
- SLINC_0739 (ANS62963.1): glycosyl hydrolase
- SLINC_0740 (ANS62964.1): putative cytochrome P450. predicted role: biosynthetic, additional; domains p450
- SLINC_0741 (ANS62965.1): hypothetical protein. predicted role: biosynthetic, additional
- SLINC_0742 (ANS62966.1): non-ribosomal peptide synthetase. predicted role: biosynthetic; domain order Condensation_DCL - AMP-binding - PCP - Thioesterase
- SLINC_0743 (ANS62967.1): non-ribosomal peptide synthase/amino acid adenylation enzyme. predicted role: biosynthetic; domain order NRPS-COM_Nterm - Cglyc - AMP-binding - PCP - Condensation_LCL - AMP-binding - PCP - Epimerization - TIGR01720
- SLINC_0744 (ANS62968.1): actinomycin synthetase II. predicted role: biosynthetic; domain order Condensation_Starter - AMP-binding - PCP - Condensation_LCL - AMP-binding - PCP - Epimerization - TIGR01720 - NRPS-COM_Cterm
- SLINC_0745 (ANS62969.1): L-threonine synthase. predicted role: biosynthetic, additional; domains PALP
- SLINC_0746 (ANS62970.1): pyruvate dehydrogenase. predicted role: biosynthetic, additional; domains DXP_synthase_N
- SLINC_0747 (ANS62971.1): hypothetical protein. predicted role: biosynthetic, additional
- SLINC_0748 (ANS62972.1): integral membrane protein
- SLINC_0749 (ANS62973.1): argininosuccinate synthase. predicted role: biosynthetic, additional

Assembly line
Modules named Unk have no recorded position, so they may be out of order or listed twice.
Module Unk01 on SLINC_0743 (NRPS type1): adenylation selecting valine [Structure-based inference; Sequence-based prediction]
Module Unk02 on SLINC_0743 (NRPS type1): adenylation selecting lysine [Structure-based inference; Sequence-based prediction]
Module Unk03 on SLINC_0742 (NRPS type1): adenylation selecting threonine [Structure-based inference; Sequence-based prediction]
Module Unk04 on SLINC_0744 (NRPS type1): adenylation selecting valine [Structure-based inference; Sequence-based prediction]
Module Unk05 on SLINC_0744 (NRPS type1): adenylation selecting aspartic acid [Structure-based inference; Sequence-based prediction]

References: PMID 29557172

This cluster makes cysteoamide (MIBiG BGC0001567).

Compounds
- cysteoamide